Type: protein
Organism: Homo sapiens

Targets:
[this protein] up-regulates the activity of RNA Polymerase II (complex) by binding. PMID 32685004
[this protein] increases the expression of CTNNB1 by transcriptional regulation. PMID 32685004

Regulator: MYH9
Identifier: P35579
Protein name: Myosin-9